TUBA1B (tubulin, alpha 1b)
Signalling relations curated in SPIKE. Organism: Homo sapiens.

- Member of: Tubulin alpha (family)
- Interacts with: YWHAZ [PMID 15161933]